Enzyme: 8-oxocoformycin reductase
EC 1.1.1.235
Class: Oxidoreductases > Acting on the CH-OH group of donors > With NAD+ or NADP+ as acceptor
Systematic name: coformycin:NADP+ 8-oxidoreductase
Also called: 8-ketodeoxycoformycin reductase

[Reaction]
  coformycin + NADP+ = 8-oxocoformycin + NADPH + H+

[Reactions in KEGG]
  Coformycin + NADP+ <=> 8-Oxocoformycin + NADPH + H+ (R03667)

[Substrates]
  coformycin; NADP+

[Products]
  8-oxocoformycin; NADPH; H+

[Comment]
  Si-specific with respect to NADPH. Also reduces 8-oxodeoxy-coformycin to the nucleoside antibiotic deoxycoformycin.

[History]
  EC 1.1.1.235 created 1992

[References]
  Hanvey JC et al. 8-Ketodeoxycoformycin and 8-ketocoformycin as intermediates in the biosynthesis of 2'-deoxycoformycin and coformycin. Biochemistry 27:5790-5 (1988) PMID:3052586
